MNXR120951: reaction in the MetaNetX namespace

Reaction: a reduced two electron carrier (MNXM36) + chlorophyll c2 (MNXM46470) = 3,8-divinyl protochlorophyllide a (MNXM741310) + Acceptor (MNXM8975)
Not balanced or not checked.
Compounds:
- a reduced two electron carrier (MNXM36; metacycM:Donor-H2), H4*, charge 0, SMILES [H][*]([H])([H])[H]
- chlorophyll c2 (MNXM46470; chebi:38203), C35H28MgN4O5, charge 0, SMILES C=CC1=C(C)/C2=C/C3=C(C=C)C(C)=C4/C=C5\N=C(C(/C=C/C(=O)O)=C5C)C5=C6C(=C(C)/C(=C/C1=N2)N6[Mg]N43)C(=O)C5C(=O)OC
- 3,8-divinyl protochlorophyllide a (MNXM741310; metacycM:DIVINYL-PROTOCHLOROPHYLLIDE-A), C35H28MgN4O5, charge -2, SMILES C=CC1=C(C)C2=CC3=C(C=C)C(C)=C4C=C5C(C)=C(CCC(=O)[O-])C6=N5~[Mg]5(N43)N3C(=CC1=N2~5)C(C)=C1C(=O)[C-](C(=O)OC)C6=C13
- Acceptor (MNXM8975; keggC:C00028)
EC numbers: 1.3.99

The same reaction in each source database:
- MetaCyc RXN-17487: 3,8-divinyl protochlorophyllide a + an oxidized electron carrier = chlorophyll c2 + a reduced two electron carrier
